Network pathway analysis of down-regulated genes in the gene category mitotic cell cycle
Abnormal networks of immune response-related molecules in bone marrow cells from patients with rheumatoid arthritis as revealed by DNA microarray analysis. Hooi-Ming Lee, et al. Arthritis Res Ther. 2011;13(3):R89-R89. PMC3218904, F2

Network pathway analysis of down-regulated genes in the gene category mitotic cell cycle. (a to d) Four separated networks constructed by the down-regulated genes.

Possible Homo sapiens genes, matched automatically to the figure's text: CDC25B, CDC25C, CCNF, MSH6, CDC7, POLE2, SMC1A, BUB1, CDC23, NDC80, SMC2, NCAPG, SMC4, NEK2, PCNA, CDC27, POLA1, NCAPH, UBE2C, TPX2, TTK, RRM2, ACHE, GTSE1, DUT, AURKA, KPNA2, CENPF, YY2, PBK, MSH2, TP53, BRCA2, SBNO2, MYC, BCAT1, CES2, PRIM2, SH3BGRL2, ZNF175, RAN, GMNN, RNASE4, CLPB, PPP2R1B, ESPL1, SLC25A19, HNF4A, INA, FAM117A, GINS2, MAP2, NEK4, NEK1, TRUB2, INCENP, CETN3
